proadrenomedullin (9-20)
Mus musculus, Comparative Toxicogenomics Database, MeSH C108283

Proadrenomedullin (9-20) results in increased expression of protein:
- Ccl2, Cxcl15, Tnf, Tpsb2 (PMID 34826398)

Effects on cell and tissue processes:
- proadrenomedullin (9-20) results in increased histamine secretion, in Dermis (PMID 34826398)
- proadrenomedullin (9-20) results in increased leukocyte migration involved in inflammatory response, in Dermis (PMID 34826398)
- proadrenomedullin (9-20) results in increased mast cell degranulation, in Dermis (PMID 34826398)
